Regulon: NrtR regulon
Species: Variovorax paradoxus S110
Database: RegPrecise 3
Biological process: NAD biosynthesis
Effector: Adenosine diphosphate ribose
Regulator family: NrtR
Regulator locus tag: Vapar_6281
Regulog: NrtR - Comamonadaceae
Regulator type: Transcription factor
Regulation mode: repressor
Size: 5 genes in 2 operons
Method: comparative genomics reconstruction; positions are relative to the first gene's start codon

Regulated operons:
Operon pncA-pncB-nadE-nadM
  Sites: ATGGTTGTACAGTGCAACCAA at -61 (score 6); AGAGTTGCACAGTACAACTAA at -38 (score 6.2)
  pncA (Vapar_6282): Nicotinamidase (EC 3.5.1.19)
  pncB (Vapar_6283): Nicotinate phosphoribosyltransferase (EC 2.4.2.11)
  nadE (Vapar_6284): NAD synthetase (EC 6.3.1.5) / Glutamine amidotransferase chain of NAD synthetase
  nadM (Vapar_6285): Nicotinamide-nucleotide adenylyltransferase, NadM family (EC 2.7.7.1) / ADP-ribose pyrophosphatase (EC 3.6.1.13)
Operon nrtR
  Site: AGAGTTGTTCTGTACAACCCA at -41 (score 6)
  nrtR (Vapar_6281): Nudix-like transcriptional regulator NrtR
